parathion oxidoreductase
KEGG reaction R08579

Equation
Parathion <=> Paraoxon

Compounds
- Parathion (C06604, C10H14NO5PS)
- Paraoxon (C06606, C10H14NO6P)

Substrate-product pairs
- Parathion / Paraoxon (RC01311)

Enzymes
- (EC 1.14.-.-)

Comment
- incomplete reaction
- P-450 in mammals (see R05259), while unclear in microbial
